MNXR94727: 2,3-diaminopropionate transport in via proton symport

Reaction: PMF [side 1] + 3-aminoalanine [side 1] = PMF [side 2] + 3-aminoalanine [side 2]
Mass and charge balanced. Transport between compartments.
Compounds:
- PMF (MNXM01; mnx:PMF), H, charge 1, SMILES [H+]
- 3-aminoalanine (MNXM741395; chebi:18383), C3H8N2O2, charge 0, SMILES NCC(N)C(=O)O

The same reaction in each source database:
- BiGG 23DAPPAt2pp (2,3-diaminopropionate transport in via proton symport): 2,3-diaminopropionate [cytosol] + H+ [cytosol] = 2,3-diaminopropionate [periplasm] + H+ [periplasm]
- ModelSEED rxn07929 (2,3-diaminopropionate transport in via proton symport; 23DAPPAt2pp): H+ [outside] + 2,3-Diaminopropionate [outside] = H+ [inside] + 2,3-Diaminopropionate [inside]
